A KEGG ortholog group

[Reactions catalysed]
- 2-Dehydro-3-deoxy-6-phospho-D-gluconate <=> D-Glyceraldehyde 3-phosphate + Pyruvate (R05605)

[Pathways]
- Pentose phosphate pathway (map00030)
- Metabolic pathways (map01100)
- Microbial metabolism in diverse environments (map01120)

[Modules]
- Glucuronate degradation, glucuronate => pyruvate + glyceraldehyde-3P (M00061)
- Galacturonate degradation, bacteria, galacturonate => pyruvate + glyceraldehyde-3P (M00631)

[Functional classification]
- Enzymes > 4. Lyases > 4.1  Carbon-carbon lyases > 4.1.2  Aldehyde-lyases > 4.1.2.14  this ortholog

Name of this ortholog: 2-dehydro-3-deoxy-phosphogluconate aldolase
KEGG ortholog K17463
Symbol: dgaF
EC: 4.1.2.14

[Cross-references]
- GO: 0008675

[References]
- Miller KA et al. Salmonella utilizes D-glucosaminate via a mannose family phosphotransferase system permease and associated enzymes. J Bacteriol 195:4057-66 (2013) doi:10.1128/JB.00290-13
